MNXR195896: R05867

Reaction: Horhammericine = Lochnericine
Not balanced or not checked.

The same reaction in each source database:
- ModelSEED rxn04098 (R05867): Lochnericine = Horhammericine
